SF3B2 (splicing factor 3b subunit 2)
Homo sapiens, PhosphoSitePlus regulatory sites

Protein type: RNA processing; RNA splicing; RNA-binding; Spliceosome
UniProt: Q13435

Modified sites with a known effect (2):
- S289 phosphorylation: SRQEEMNsQQEEEEM | process: DNA repair, induced | note: accumulate CtIP at sites of DNA breaks | PMID 29705135
- R508 dimethylation: PRHWCFKrKYLQGKR | domain DUF382 | function: molecular association, regulation | process: RNA splicing, induced | protein binding: SMN (induced) | note: memory and learning, synapse development, regulates the interaction of SF3B2 with nonconsensus anchoring sites | PMID 25737013; 38561334
